GMP
KEGG compound C00144
Also called: Guanosine 5'-phosphate; Guanosine monophosphate; Guanosine 5'-monophosphate; Guanylic acid

[Properties]
* Formula: C10H14N5O8P
* Exact mass: 363.0580
* Mol weight: 363.22

[Reactions]
* GDP + H2O <=> GMP + Orthophosphate (R00328, EC 3.6.1.42, 3.6.1.5)
* ATP + GMP <=> ADP + GDP (R00332, EC 2.7.4.8)
* GTP + H2O <=> GMP + Diphosphate (R00426, EC 3.6.1.9, 3.6.1.8)
* GDP-mannose + H2O <=> GMP + D-Mannose 1-phosphate (R00881, EC 3.6.1.21, 3.6.1.-)
* IMP + Ammonia + NADP+ <=> GMP + NADPH + H+ (R01134, EC 1.7.1.7)
* GMP + H2O <=> Guanosine + Orthophosphate (R01227, EC 3.1.3.5, 3.1.3.-)
* ATP + Guanosine <=> ADP + GMP (R01228, EC 2.7.1.73)
* GMP + Diphosphate <=> Guanine + 5-Phospho-alpha-D-ribose 1-diphosphate (R01229, EC 2.4.2.22, 2.4.2.8)
* ATP + Xanthosine 5'-phosphate + Ammonia <=> AMP + Diphosphate + GMP (R01230, EC 6.3.5.2)
* ATP + Xanthosine 5'-phosphate + L-Glutamine + H2O <=> AMP + Diphosphate + GMP + L-Glutamate (R01231, EC 6.3.5.2)
* P1,P4-Bis(5'-guanosyl) tetraphosphate + H2O <=> GTP + GMP (R01232, EC 3.6.1.17)
* GDP-glucose + H2O <=> GMP + D-Glucose 1-phosphate (R01233, EC 3.6.1.-)
* 3',5'-Cyclic GMP + H2O <=> GMP (R01234, EC 3.1.4.17, 3.1.4.35)
* GDP-mannose + Phosphomannan <=> GMP + Phosphomannan mannosephosphate (R03924, EC 2.7.8.9)
* Cobamide coenzyme + GMP <=> Adenosine-GDP-cobinamide + alpha-Ribazole (R05223, EC 2.7.8.26)
* 7,8-Didemethyl-8-hydroxy-5-deazariboflavin + (2S)-Lactyl-2-diphospho-5'-guanosine <=> Coenzyme F420-0 + GMP (R09398, EC 2.7.8.28)
* GTP + RNA 3'-terminal-phosphate <=> GMP + Diphosphate + RNA terminal-2',3'-cyclic-phosphate (R10537, EC 6.5.1.5)
* GTP + DNA(n) + 5'-Phospho-DNA(m) <=> GMP + Diphosphate + DNA(n+m) (R10823, EC 6.5.1.7)
* Adenosine-GDP-cobinamide + N1-(5-Phospho-alpha-D-ribosyl)-5,6-dimethylbenzimidazole <=> GMP + Adenosylcobalamin 5'-phosphate (R11174, EC 2.7.8.26)
* Enolpyruvoyl-2-diphospho-5'-guanosine + 7,8-Didemethyl-8-hydroxy-5-deazariboflavin <=> GMP + Dehydro coenzyme F420-0 (R12648, EC 2.7.8.28)
* 3-(D-Glyceryl)-diphospho-5'-guanosine + 7,8-Didemethyl-8-hydroxy-5-deazariboflavin <=> GMP + 3PG-factor 420-0 (R12649, EC 2.7.8.28)

[Pathways]
* Purine metabolism (map00230)
* Biosynthesis of plant secondary metabolites (map01060)
* Biosynthesis of alkaloids derived from histidine and purine (map01065)
* Metabolic pathways (map01100)
* Nucleotide metabolism (map01232)
* Antifolate resistance (map01523)
* cGMP-PKG signaling pathway (map04022)
* Olfactory transduction (map04740)
* Taste transduction (map04742)
* Phototransduction (map04744)

[Modules]
* Guanine ribonucleotide biosynthesis, IMP => GDP,GTP (M00050)
* Guanine ribonucleotide degradation, GMP => Urate (M00959)

[Networks]
* Purine salvage pathway (nt06027)

[Classification]
* Compounds with biological roles > Nucleic acids > Nucleotides > Ribonucleotides

[Cross-references]
* CAS: 85-32-5
* PubChem: 3444
* ChEBI: 17345
* KNApSAcK: C00019635
* PDB-CCD: 5GP[PDBj] G[PDBj]
* J-GLOBAL: J10.615A
